Curated chemical-gene interactions, Comparative Toxicogenomics Database
Organism: Squalus acanthias

Interactions in context:
- Cytochalasin D promotes the reaction [the compound inhibits the reaction [NPPA protein results in increased secretion of Chlorides]] (PMID 12444471)
- ML 7 promotes the reaction [the compound inhibits the reaction [NPPA protein results in increased secretion of Chlorides]] (PMID 12444471)
- the compound inhibits the reaction [NPPA protein results in increased secretion of Chlorides] (PMID 12444471)

Compound: Procaine (MeSH D011343)
